mxtx1 (ZFIN:ZDB-GENE-000710-7)
GO-CAM causal activity model. Organism: Danio rerio.

Annotated activities:
- mxtx1 acts causally upstream of or within positive regulation of DNA-templated transcription [PMID 17008449]
- mxtx1 acts causally upstream of or within somite specification [PMID 17008449]
- mxtx1 acts causally upstream of or within positive regulation of cell migration [PMID 17008449]
- mxtx1 acts causally upstream of or within embryonic heart tube development [PMID 17008449]